Organism: Homo sapiens
Source: CollecTRI2
Regulator class: candidate transcription cofactor
Content: signed links from curated resources and from text mining of abstracts (ExTRI2); counts in brackets are statements of an increase or a decrease

Activated targets (2):
- AKT1 (AKT serine/threonine kinase 1): ExTRI2; PMID 35383533
- EEF1A1 (eukaryotic translation elongation factor 1 alpha 1): ExTRI2; PMID 16707856

Regulator: VPS72 (vacuolar protein sorting 72 homolog)
